TMEM207
Organism: Homo sapiens
Identifier: Q6UWW9
Protein name: Transmembrane protein 207

Regulation collected from pathway and interaction resources:
- E2F4 (Transcription factor E2F4) regulates transcription of TMEM207 [HTRIdb; PMID 17531812]
- FOXP3 (Forkhead box protein P3) regulates transcription of TMEM207 [HTRIdb; PMID 20554955]

Intercellular roles and location: intracellular, transmembrane, transmembrane predicted